cyclic AMP-responsive element-binding protein 1
KEGG ortholog K05870
Symbol: CREB1

Pathways:
- cGMP-PKG signaling pathway (map04022)
- cAMP signaling pathway (map04024)
- Efferocytosis (map04148)
- PI3K-Akt signaling pathway (map04151)
- AMPK signaling pathway (map04152)
- Longevity regulating pathway (map04211)
- Adrenergic signaling in cardiomyocytes (map04261)
- Osteoclast differentiation (map04380)
- Antigen processing and presentation (map04612)
- TNF signaling pathway (map04668)
- Circadian rhythm (map04710)
- Circadian entrainment (map04713)
- Thermogenesis (map04714)
- Cholinergic synapse (map04725)
- Dopaminergic synapse (map04728)
- map04900 (map04900)
- Insulin secretion (map04911)
- Estrogen signaling pathway (map04915)
- Melanogenesis (map04916)
- Thyroid hormone synthesis (map04918)
- Glucagon signaling pathway (map04922)
- Renin secretion (map04924)
- Aldosterone synthesis and secretion (map04925)
- Relaxin signaling pathway (map04926)
- Cortisol synthesis and secretion (map04927)
- Parathyroid hormone synthesis, secretion and action (map04928)
- Insulin resistance (map04931)
- Cushing syndrome (map04934)
- Growth hormone synthesis, secretion and action (map04935)
- Vasopressin-regulated water reabsorption (map04962)
- Huntington disease (map05016)
- Prion disease (map05020)
- Cocaine addiction (map05030)
- Amphetamine addiction (map05031)
- Alcoholism (map05034)
- Tuberculosis (map05152)
- Hepatitis B (map05161)
- Human cytomegalovirus infection (map05163)
- Human papillomavirus infection (map05165)
- Human T-cell leukemia virus 1 infection (map05166)
- Kaposi sarcoma-associated herpesvirus infection (map05167)
- Viral carcinogenesis (map05203)
- Chemical carcinogenesis - receptor activation (map05207)
- Prostate cancer (map05215)

Functional classification:
- KEGG Orthology (KO) > Brite Hierarchies > Protein families: genetic information processing > Transcription factors
- KEGG Orthology (KO) > Brite Hierarchies > Protein families: genetic information processing > Mitochondrial biogenesis
- Transcription factors > Eukaryotic type > Basic leucine zipper (bZIP) > CREB
- Mitochondrial biogenesis > Mitochondrial quality control factors > Regulator of mitochondrial biogenesis > Ubiquitas transcription factors

Genes in model organisms:
- Homo sapiens (human): CREB1
- Mus musculus (house mouse): Creb1
- Drosophila melanogaster (fruit fly): CrebB
- Caenorhabditis elegans (nematode): crh-1
- Rattus norvegicus (rat): Creb1
- Danio rerio (zebrafish): creb1a

Cross-references:
- GO: 0035497

References:
- Berkowitz LA and Gilman MZ. Two distinct forms of active transcription factor CREB (cAMP response element binding protein). Proc Natl Acad Sci U S A 87:5258-62 (1990) PMID:2142528
- Chen HC et al. Differential role for cyclic AMP response element binding protein-1 in multiple stages of B cell development, differentiation, and survival. J Immunol 176:2208-18 (2006) doi:10.4049/jimmunol.176.4.2208
- Usui T et al. Isolation of Drosophila CREB-B: a novel CRE-binding protein. DNA Cell Biol 12:589-95 (1993) PMID:8397816
